fluorene degradation I (MetaCyc pathway; reactions matched in BKMS-react)

1. 2-hydroxy-2,4-pentadienoate = 2-oxo-4-pentenoate
   enzyme: 2-hydroxymuconate tautomerase (EC 5.3.2.6) [Bacillus subtilis subsp. subtilis str. 168 ywhB]; no enzyme assigned; spontaneous reaction (EC 0.0.0.0)
   note: natural substrates
   ids: MetaCyc RXN-19492; SABIO-RK 13517,14758; BRENDA BR53437,BS422404
2. Fluorene + Oxygen + NADH + H+ <=> Fluoren-9-ol + NAD+ + H2O
   enzyme:  (EC 1.14.12); naphthalene 1,2-dioxygenase (EC 1.14.12.12); carbazole 1,9a-dioxygenase (EC 1.14.12.22);  (EC 1.14.13)
   note: 9-fluorenone-3,4-dioxygenase: DbfA; natural substrates
   ids: KEGG R05422; MetaCyc FLUORENE-OXYGENASE-RXN; BRENDA BS412059_WOP
3. H+ + 9-fluorenone + dioxygen + NADH = 1,10-dihydro-1,10-dihydroxyfluoren-9-one + NAD+
   enzyme: no enzyme assigned
   note: natural substrates
   ids: MetaCyc RXN-2501
4. 3-2-carboxyphenylcatechol + dioxygen = H+ + 2-hydroxy-6-(2-carboxyphenyl)-6-oxo-2,4-hexadienoate
   enzyme: no enzyme assigned
   note: This is a proposed reaction whereby 3-2-carboxyphenylcatechol (CPC) is transformed to 2-hydroxy-6-(2-carboxyphenyl)-6-oxo-2,4-hexadienoate. CPC is the structural analog of 3-(2'-hydroxyphenyl)catechol and of 3-phenylcatechol, which are the effective ring fission substrates for the metapyrocatechases, in reactions that involve a dioxygen |CITS: [8300532]|.; natural substrates
   ids: MetaCyc RXN-2505
5. 2-oxopent-4-enoate = (2Z)-2-hydroxypenta-2,4-dienoate
   enzyme:  (EC 5.3.2.M1)
   note: This is a keto-enol tautomerization.; natural substrates
   ids: MetaCyc RXN-7282
6. fluoren-9-ol + NADP+ = fluoren-9-one + NADPH + H+
   enzyme: indanol dehydrogenase (EC 1.1.1.112) [Homo sapiens AKR1C1, AKR1C2]; fluoren-9-ol dehydrogenase (EC 1.1.1.256)
   note: NADH (see R05349); natural substrates
   ids: KEGG R05350; MetaCyc 9-FLUORENOL-DEHYDROGENASE-RXN; BRENDA BR22608
7. fluoren-9-ol + NAD+ = fluoren-9-one + NADH + H+
   enzyme: indanol dehydrogenase (EC 1.1.1.112) [Homo sapiens AKR1C1, AKR1C2]; fluoren-9-ol dehydrogenase (EC 1.1.1.256)
   note: NADPH (see R05350); natural substrates
   ids: KEGG R05349; MetaCyc 9-FLUORENOL-DEHYDROGENASE-RXN_WOP; BRENDA BR22608_WOP
8. 1,10-dihydro-1,10-dihydroxyfluoren-9-one + NAD+ + H2O = H+ + 3-2-carboxyphenylcatechol + NADH
   enzyme: no enzyme assigned
   note: natural substrates
   ids: MetaCyc RXN-2502
9. 2-hydroxy-6-(2-carboxyphenyl)-6-oxo-2,4-hexadienoate + H2O = phthalate + (2E)-2-hydroxypenta-2,4-dienoate + H+
   enzyme: no enzyme assigned
   note: This is a proposed reaction whereby |FRAME: 2-HYDROXY-6-2-CARBOXYPHENYL-6-OXO-24-| is transformed to |FRAME: PHTHALATE| and |FRAME: CPD-6761| |CITS: [8300532]|.; natural substrates
   ids: MetaCyc RXN-2506
Gene names in square brackets are Swiss-Prot proteins with that EC number.